TBCB: pathway-derived functional interactions
Reactome functional interaction network. Organism: Homo sapiens.

TBCB is functionally linked, without direction, to [same complex, shared input] TUBA1A, TUBA1B, TUBA1C, TUBA3D, TUBA3E, TUBA4A, TUBA4B, TUBA8, TUBAL3.
TBCB is functionally linked, without direction, to [shared input] TBCE.